Protoporphyrin-IX biosynthesis in Brucella canis (strain ATCC 23365 / NCTC 10854 / RM-666)

Class: Porphyrin-containing compound metabolism

Sub-pathway: coproporphyrinogen-III from 5-aminolevulinate
Step 2 of 4: Porphobilinogen deaminase, gene hemC (BCAN_A1930), UniProt A9M8M2, EC 2.5.1.61
  4 porphobilinogen + H2O = hydroxymethylbilane + 4 NH4(+) [RHEA:13185]
  Cofactors: dipyrromethane
  Evidence for the pathway: by sequence model
Step 4 of 4: Uroporphyrinogen decarboxylase, gene hemE (BCAN_A2112), UniProt A9M9E9, EC 4.1.1.37
  uroporphyrinogen III + 4 H(+) = coproporphyrinogen III + 4 CO2 [RHEA:19865]
  Location: Cytoplasm
  Function: Catalyzes the decarboxylation of four acetate groups of uroporphyrinogen-III to yield coproporphyrinogen-III.
  Evidence for the pathway: by sequence model

Sub-pathway: protoporphyrinogen-IX from coproporphyrinogen-III (O2 route)
Step 1 of 1: Oxygen-dependent coproporphyrinogen-III oxidase, gene hemF (BCAN_A1586), UniProt A9M6L4, EC 1.3.3.3
  coproporphyrinogen III + O2 + 2 H(+) = protoporphyrinogen IX + 2 CO2 + 2 H2O [RHEA:18257]
  Cofactors: a divalent metal cation
  Location: Cytoplasm
  Evidence for the pathway: by sequence model
